Possible Homo sapiens genes, matched automatically to the figure's text: FANCD2, ACSL1, PC, DGAT1

Caption: (a) Fatty acid composition in sesame seed. (b) Correlation of phenotypic variation for oil content and composition. (c) The simplified lipid metabolic pathway. The pathway is modified from Arabidopsis and maize. The candidate causative genes discovered for the variation of fatty acid synthesis in sesame germplasm are highlighted in red. The dotted lines represent multiple reaction steps. The plastid, endoplasmic reticulum (ER) and oil body are marked with light orange, light blue and yellow, respectively.
Paper: Genetic discovery for oil production and quality in sesame. Xin Wei, et al. Nat Commun. 2015;6:8609. PMC4634326, Figure 4
Pathway figure: Genetic discovery for oil production and quality in sesame
